Equation: a 2-acyl-sn-glycerol 3-phosphate + an acyl-CoA = a 1,2-diacyl-sn-glycero-3-phosphate + CoA
Left side:
- a 2-acyl-sn-glycerol 3-phosphate [2-acyl-sn-glycero-3-phosphate(2−)]: CHEBI:64982; formula C4H6O7PR, charge -2; SMILES *C(=O)O[C@H](CO)COP(=O)([O-])[O-]
- an acyl-CoA [acyl-CoA(4−)]: CHEBI:58342; formula C22H31N7O17P3SR, charge -4; SMILES [1*]C(=O)SCCNC(=O)CCNC(=O)[C@H](O)C(C)(C)COP(=O)([O-])OP(=O)([O-])OC[C@H]1O[C@@H](n2cnc3c(N)ncnc32)[C@H](O)[C@@H]1OP(=O)([O-])[O-]
Right side:
- a 1,2-diacyl-sn-glycero-3-phosphate [1,2-diacyl-sn-glycerol 3-phosphate(2−)]: CHEBI:58608; formula C5H5O8PR2, charge -2; SMILES [1*]C(=O)OC[C@H](COP(=O)([O-])[O-])OC([2*])=O
- CoA [coenzyme A(4−)]: CHEBI:57287; formula C21H32N7O16P3S, charge -4; SMILES CC(C)(COP(=O)([O-])OP(=O)([O-])OC[C@H]1O[C@@H](n2cnc3c(N)ncnc32)[C@H](O)[C@@H]1OP(=O)([O-])[O-])[C@@H](O)C(=O)NCCC(=O)NCCS
Reaction SMILES (left to right): *C(=O)O[C@H](CO)COP(=O)([O-])[O-].[1*]C(=O)SCCNC(=O)CCNC(=O)[C@H](O)C(C)(C)COP(=O)([O-])OP(=O)([O-])OC[C@H]1O[C@@H](N2C=NC3=C2N=CN=C3N)[C@H](O)[C@@H]1OP(=O)([O-])[O-]>>[1*]C(=O)OC[C@H](COP(=O)([O-])[O-])OC([2*])=O.CC(C)(COP(=O)([O-])OP(=O)([O-])OC[C@H]1O[C@@H](N2C=NC3=C2N=CN=C3N)[C@H](O)[C@@H]1OP(=O)([O-])[O-])[C@@H](O)C(=O)NCCC(=O)NCCS
Status: approved, chemically balanced.

Literature: PMID:4774123

Enzyme classification: EC 2.3.1.52, 2-acylglycerol-3-phosphate O-acyltransferase
Gene Ontology function: GO:0047144 2-acylglycerol-3-phosphate O-acyltransferase activity
Cross-references: MetaCyc 2-ACYL2.3.1.15-RXN; KEGG R02242
Rhea entry RHEA:14233.
